MNXR170023: D-tagatose 3-epimerase

Reaction: L-xylulose (MNXM1371095) = L-ribulose (MNXM1371689)
Mass and charge balanced.
Compounds:
- L-xylulose (MNXM1371095; chebi:17399), C5H10O5, charge 0, SMILES O=C(CO)[C@H](O)[C@@H](O)CO
- L-ribulose (MNXM1371689; chebi:16880), C5H10O5, charge 0, SMILES O=C(CO)[C@@H](O)[C@@H](O)CO
EC numbers: 5.1.3.31 (D-tagatose 3-epimerase)

The same reaction in each source database:
- Rhea 53268: L-ribulose = L-xylulose
